Reaction: abieta-8(14),12-diene (MNXM3205) = levopimaradienol (MNXM734876)
Not balanced or not checked.
Compounds:
- abieta-8(14),12-diene (MNXM3205; chebi:29616), C20H32, charge 0, SMILES CC(C)C1=CC[C@H]2C(=C1)CC[C@H]1C(C)(C)CCC[C@]21C
- levopimaradienol (MNXM734876; chebi:52482), C20H32O, charge 0, SMILES CC(C)C1=CC[C@H]2C(=C1)CC[C@H]1[C@](C)(CO)CCC[C@]21C

The same reaction in each source database:
- KEGG: Levopimaradiene <=> Levopimarinol
- ModelSEED: Levopimaradiene = Levopimarinol

Names: R06352
EC numbers: 1.14.13.-
Source identifiers: KEGG R06352, ModelSEED rxn04225
MetaNetX MNXR110172
